PKNOX1 (PBX/knotted 1 homeobox 1)
Signalling relations curated in SPIKE. Organism: Homo sapiens.

- Downstream: PKNOX1 activates (+) PAX6 by transcription regulation [Rowan 2010, PMID 20413611]
- Interacts with: PBX2 [PMID 9482739]; HOXB6 (IP) [PMID 16189514]; HOXA1 (IP) [PMID 16189514]; PBX1 [PMID 9482740]; GAL [PMID 19646442]; PRNP [PMID 19646442]